EC 6.1.1.4: leucine-tRNA ligase (BRENDA) (part 13 of 14)
Reaction: ATP + L-leucine + tRNALeu = AMP + diphosphate + L-leucyl-tRNALeu

Cloning:
- 2 genes leuS and leuS', overexpression in Escherichia coli BL21(DE3); Aquifex aeolicus [Gouda 2002a, Gouda 2002b]
- DNA fragment encoding the fusion protein of Escherichia coli CP1 domain with Aquifex aeolicus beta-subunit and CP1 Escherichia coli beta-like polypeptide are inserted into pET30a by a two step procedure; Aquifex aeolicus [Zhao 2005]
- Escherichia coli BL21-Codon Plus (DE3) cells are co-transformed with plasmid pSBETH6-lrsa and pET-15b-lrsb to produce alphabeta-LeuRS with an N-terminal His6 tag; Aquifex aeolicus [Ling 2004]
- expressed in Escherichia coli as a His-tagged fusion protein; Homo sapiens, Saccharomyces cerevisiae, Giardia intestinalis, Escherichia coli [Yao 2008a, Zhou 2008, Hsu 2008]
- expressed in Escherichia coli BL21(DE3) cells; Escherichia coli, Mycobacterium tuberculosis, Mesomycoplasma mobile, Natrialba magadii [Tan 2013, Hu 2013, Yan 2013, Fang 2014]
- expression and assembly of the 63 and 34 kDa peptides in Escherichia coli strain KL231 cannot complement the deficient temperature-sensitive strain, while expression of peptide fragments derived by cleavage of other peptide bonds leads to assembly of a functional enzyme; Escherichia coli [Li 1999]
- expression in Escherichia coli; Giardia intestinalis, Aquifex aeolicus, Pyrococcus horikoshii [Zhou 2009b, Zhu 2009, Fukunaga 2004b]
- expression in Escherichia coli strain KL231 cells; Giardia intestinalis [Zhou 2010b]
- expression of alpha subunit and beta subunit in Escherichia coli; Aquifex aeolicus [Zheng 2004]
- expression of hcLeuRS and DELTAChcLeuRS (a C-terminal 89-amino acid truncated enzyme form) in a baculovirus system; Homo sapiens [Ling 2005]
- expression of His-tagged cytoplasmic LeuRS in Escherichia coli strain RosettaTM 2 (DE3), expression in Spodotera frugiperda cells via baculovirus transfection system; Homo sapiens [Chen 2011]
- expression of His-tagged wild-type and mutant enzymes in Escherichia coli strain BL21(DE3); Escherichia coli, Saccharomyces cerevisiae [Hsu 2006]
- expression of His-tagged wild-type and mutant enzymes in Escherichia coli strain BL21(DE3), complementation abilities of wild-type and mutant enzymes of yeast null strain HM402 and Escherichia coli strain KL321, overview; Saccharomyces cerevisiae [Karkhanis 2006]
- expression of His-tagged wild-type and mutant enzymes in strain BL21(DE3), subcloning in strain DH5alpha; Escherichia coli [Betha 2007]
- expression of His-tagged wild-type and mutants in Escherichia coli strain SG13009; Escherichia coli [Tang 2002]
- expression of prolyl-tRNA synthetase, ProRS, and LeuRS in a Saccharomyces cerevisiae two-hybrid system, expression of His6-tagged LeuRS in Escherichia coli strain BL21(DE3); Methanothermobacter thermautotrophicus [Praetorius-Ibba 2007]
- expression of the enzyme and the beta-subunit alone in Escherichia coli, the alpha-subunit cannot be expressed stably; Aquifex aeolicus [Xu 2002]
- expression of the His-tagged CP1 domain mutant and isolated CP1 domain in Escherichia coli strain JM109(DE3); Escherichia coli [Chen 2000]
- expression of wild-type and mutants in Escherichia coli strain TG1; Escherichia coli [Chen 2001]
- gene CDC60, expression of wild-type and mutants in an Escherichia coli BL21 strain; Saccharomyces cerevisiae [Lincecum 2003]
- gene lars, quantitative real-time PCR expression analysis; Bos taurus [Wang 2014]
- gene LARS, recombinant expression of C-terminally His-tagged enzyme in Escherichia coli strain Rosetta (DE3); Homo sapiens [Gudzera 2016]
- gene LARS1; Homo sapiens [Montanari 2010]
- gene LARS2, expression analysis, generation of the isolated C-terminal domain of human mt leucyl-tRNA synthetase; Homo sapiens [Perli 2014b]
- gene Lars2, quantitative real-time PCR expression analysis; Mus musculus [Sato 2018]
- gene leuS, expression in a BL21 strain; Escherichia coli [Lincecum 2003]
- gene leuS, expression of His-tagged wild-type and mutant enzymes in strain BL21(DE3); Escherichia coli [Vu 2007]
- gene leuS, overexpression in strain JM109(DE3) as His-tagged protein; Escherichia coli [Chen 1999]
- gene leuS, recombinant expression of His-tagged enzyme in Escherichia coli strain Rosetta (DE3); Mycobacterium tuberculosis [Gudzera 2016]
- gene leuS, recombinant expression of His-tagged wild-type and mutant enzymes in Escherichia coli strain BL21 from plasmid pRWecLeuRS; Escherichia coli [Kumar 2015]
- in vitro transcription; Haloferax volcanii [Soma 1999]
- individual expression of His-tagged alpha- and beta-subunits in Escherichia coli strain BL21(DE3); Aquifex aeolicus [Ma 2006]
- LeuRS expression in Escherichia coli strain BL21(DE3)-RIPL; Trypanosoma brucei [Ding 2011]
- mitochondrial isozyme, DNA sequence determination and analysis, expression of the mature enzyme as His-tagged enzyme in Escherichia coli BL21(DE3); Homo sapiens [Bullard 2000]
- overexpressed in a C-terminally truncated form in Escherichia coli; Pyrococcus horikoshii [Fukunaga 2004a]
- overexpression in Escherichia coli; Aquifex aeolicus [Olieric 2006]
- overexpression of His-tagged GlLeuRS in Escherichia coli strain BL21-Codon Plus(DE3)-RIL. Complementation assay of the thermosensitive Escherichia coli KL231 strain; Giardia intestinalis [Zhou 2010a]
- overexpression of His-tagged PhLeuRS in Escherichia coli strain BL21-Codon Plus(DE3)-RIL. Complementation assay of the thermosensitive Escherichia coli KL231 strain; Pyrococcus horikoshii [Zhou 2010a]
- overexpression of the alpha and beta subunits and the C- and N-terminal parts of the Escherichia coli enzyme in Escherichia coli as monomeric and dimeric mutants, also mixed between the species; Aquifex aeolicus [Zhao 2003]
- overexpression of the N-terminal and the C-terminal parts of the enzyme and of the alpha- and beta-subunits of the Aquifex aeolicus enzyme in an Escherichia coli strain as monomeric and dimeric mutants, also mixed between the species Escherichia coli; Escherichia coli [Zhao 2003]
- overexpression of wild-type and mutants; Escherichia coli [Du 2003]
- recombinant expression of His-tagged wild-type and mutant enzymes in Escherichia coli strain BL21(DE3); Escherichia coli [Dulic 2018]
- recombinant expression of wild-type and mutant enzymes; Homo sapiens, Escherichia coli, Mesomycoplasma mobile, Aquifex aeolicus, Pyrococcus horikoshii [Yan 2015]
- subcloning in strain DH5alpha, expression of His-tagged wild-type and mutant enzymes in strain BL21(DE3); Escherichia coli [Zhai 2007]
- the gene fragment encoding the editing domain (residues 228-413) is subcloned into the pET3E-His expression plasmid. The plasmid is transformed into the Escherichia coli BL-21(DE3) strain; Escherichia coli [Liu 2006]
- the mitochondrial isozyme is cloned and expressed in Escherichia coli with the same N-terminus as that processed in the mitochondria of insect cells as His-tagged protein; Homo sapiens [Yao 2003]

Purification:
- Ni-NTA column chromatography; Escherichia coli, Mesomycoplasma mobile [Tan 2013, Yan 2013]
- Ni2+-NTA column chromatography; Mycobacterium tuberculosis [Hu 2013]
- Ni2+-NTA column chromatography, and gel filtration; Natrialba magadii [Fang 2014]
- partial; Haloferax volcanii [Soma 1999]
- purified by affinity chromatography using His-select resin; Escherichia coli, Saccharomyces cerevisiae [Hsu 2008]
- recombinant; Aquifex aeolicus [Zheng 2004]
- recombinant C-terminally truncated LeuRS (amino acids 1-819); Pyrococcus horikoshii [Fukunaga 2005]
- recombinant enzyme; Escherichia coli, Homo sapiens [Lincecum 2003, Ling 2005]
- recombinant enzyme and beta-subunit from Escherichia coli, to near homogeneity; Aquifex aeolicus [Xu 2002]
- recombinant enzymes from Escherichia coli, leuS' gene product to homogeneity; Aquifex aeolicus [Gouda 2002a, Gouda 2002b]
- recombinant from Escherichia coli; Saccharomyces cerevisiae [Lincecum 2003]
- recombinant His-tagged alpha- and beta-subunits from Escherichia coli strain BL21(DE3) by nickel affinity chromatography; Aquifex aeolicus [Ma 2006]
- recombinant His-tagged enzyme from Escherichia coli strain Rosetta (DE3) by nickel affinity chromatography and dialysis, to homogeneity; Homo sapiens, Mycobacterium tuberculosis [Gudzera 2016]
- recombinant His-tagged enzyme from strain JM109(DE3), 4.6fold to homogeneity; Escherichia coli [Chen 1999]
- recombinant His-tagged GlLeuRS from Escherichia coli strain BL21-Codon Plus(DE3)-RIL by nickel affinity chromatography; Giardia intestinalis [Zhou 2010a]
- recombinant His-tagged LeuRS from Escherichia coli strain RosettaTM 2 (DE3) by nickel affinity and anion exchange chromatography, and ethanol precipitation, to 90% purity; Homo sapiens [Chen 2011]
- recombinant His-tagged mutant and His-tagged CP1 domain expressed in Escherichia coli strain Jm109(DE3), to electrophoretic homogeneity; Escherichia coli [Chen 2000]
- recombinant His-tagged PhLeuRS from Escherichia coli strain BL21-Codon Plus(DE3)-RIL by nickel affinity chromatography; Pyrococcus horikoshii [Zhou 2010a]
- recombinant HIs-tagged wild-type and mutant enzymes; Escherichia coli [Tang 2002]
- recombinant His-tagged wild-type and mutant enzymes from Escherichia coli strain BL21 by nickel affinity chromatography; Escherichia coli [Kumar 2015]
- recombinant His-tagged wild-type and mutant enzymes from Escherichia coli strain BL21(DE3) by nickel affinity chromatography; Escherichia coli, Saccharomyces cerevisiae [Hsu 2006]
- recombinant His-tagged wild-type and mutant enzymes from Escherichia coli strain BL21(DE3) by nickel affinity chromatography to homogeneity; Saccharomyces cerevisiae [Karkhanis 2006]
- recombinant His-tagged wild-type and mutant enzymes from Escherichia coli strain BL21(DE3) by nickel affinity chromatography, co-purifying Leu-AMP is removed; Escherichia coli [Dulic 2018]
- recombinant His-tagged wild-type and mutant enzymes from strain BL21(DE3) by nickel affiniry chromatography; Escherichia coli [Betha 2007]
- recombinant His-tagged wild-type and mutant enzymes from strain BL21(DE3) by nickel affinity chromatography; Escherichia coli [Vu 2007]
- recombinant His-tagged wild-type and mutant enzymes from strain BL21(DE3) by nickel affinity chromatography to homogeneity; Escherichia coli [Zhai 2007]
- recombinant His6-tagged LeuRS from Escherichia coli strain BL21(DE3) by anion exchange chromatography, gel filtration, and ultrafiltration, co-purification of prolyl-tRNA synthetase, ProRS, and LeuRS, overview; Methanothermobacter thermautotrophicus [Praetorius-Ibba 2007]
- recombinant N-terminally mutated His-tagged mitochondrial isozyme; Homo sapiens [Yao 2003]
- recombinant protein; Giardia intestinalis [Zhou 2009b]
- recombinant wild-type and mutant enzymes; Escherichia coli, Homo sapiens, Mesomycoplasma mobile, Aquifex aeolicus, Pyrococcus horikoshii [Chen 2001, Yan 2015]
- recombinant wild-type and mutant enzymes from overproducing strain; Escherichia coli [Du 2003]
- recombinant wild-type enzyme from overexpression in Escherichia coli, purification of the proteolytically derived fragments from wild-type enzyme preparation; Escherichia coli [Li 1999]
- single-step purification; Aquifex aeolicus [Ling 2004]
- using Ni-NTA chromatography; Homo sapiens, Saccharomyces cerevisiae, Giardia intestinalis [Yao 2008a, Zhou 2008]
- wild-type enzyme, mutant enzyme found only in traces; Neurospora crassa [Kunugi 1986, Airas 1986b]

Renaturation:
- renaturation and refolding of recombinant leuS gene product expressed in Escherichia coli; Aquifex aeolicus [Gouda 2002a, Gouda 2002b]

Application:
- drug development (LeuRS is a potential target for antiparasitic drug development); Trypanosoma brucei [Ding 2011]
- drug development (leucyl-tRNA synthetase (LeuRS) is an attractive therapeutic target and a target for development of drugs); Mycobacterium tuberculosis [Gudzera 2016]
- medicine (LARS1 plays roles in migration and growth of lung cancer cells, which suggest its potential implication in lung tumorigenesis); Homo sapiens [Shin 2008]
- medicine (pretreatment of mice with zinc sulfate solution favors to protection of protein synthesis and acceptor activity of tRNALeu against cadmium-induced inhibition. Under co-exposure of mouse liver to cadmium and zinc, activity of the leucyl-tRNA synthetase is at the level of control. Zinc does not influence TUNEL-positive cell number in cadmium-exposed mouse liver); Mus musculus [Staneviciene 2008]
- medicine (suppression of a tRNA gene mutation by increasing the steady-state levels of its cognate aminoacyl-tRNA synthetase is a model for potential therapies for human pathogenic tRNA mutations); Homo sapiens [Park 2008]
- medicine the A3243G mutation of the tRNALeu gene causes mitochondrial encephalomyopathy, lactic acidosis, and stroke-like symptoms and 2% of cases of type 2 diabetes. The alteration of aminoacylation of tRNALeu(UUR) caused by the A3243G mutation leads to mitochondrial translational defects and thereby reduces the aminoacylating efficiencies of tRNALeu(UUR) as well as of tRNAAla and tRNAMet. The transfer of human mitochondrial leucyl-tRNA synthetase into the cybrid cells carrying the A3243G mutation improve the efficiency of aminoacylation and stability of mitochondrial tRNAs and then increase the rates of mitochondrial translation and respiration, consequently correcting the mitochondrial dysfunction; Homo sapiens [Li 2010]

Names used:
- enzyme belongs to the XUX aminoacyl synthetase family; Homo sapiens [Bullard 2000]
- the enzyme belongs to the class I aminoacyl-tRNA synthetases; Thermus thermophilus [Hagiwara 2010]
- the enzyme belongs to the class Ia aminoacyl-tRNA transferases; Homo sapiens [Chen 2011]
- AaLeuRS; Aquifex aeolicus [Yao 2008b, Yan 2015]
- alphabeta-LeuRS; Aquifex aeolicus [Zheng 2004]
- b0642; Escherichia coli [Kumar 2015]
- cytoplasmic LeuRS; Homo sapiens [Huang 2014]
- EcLeuRS; Escherichia coli [Yan 2015]
- GlLeuRS; Giardia intestinalis [Zhou 2008]
- HcleuRS; Homo sapiens [Ling 2005, Yao 2008a, Yan 2015, Huang 2014]
- hs mt LeuRS; Homo sapiens [Lue 2005]
- JW0637; Escherichia coli [Kumar 2015]
- LARS; Mus musculus, Bos taurus, Homo sapiens [Sato 2018, Wang 2014, Gudzera 2016, Huang 2014]
- LARS1; Homo sapiens [Shin 2008]
- LARS2; Homo sapiens [Li 2010, Perli 2014b]
- Leucine translase; Thermus thermophilus, Aquifex aeolicus, Escherichia coli, Homo sapiens, Cricetulus griseus, Haloferax volcanii, Saccharomyces cerevisiae [Yaremchuk 2000, Gouda 2002a, Li 1999, Chen 2000, Chen 2001, Tang 2002, Zhao 2003, Bullard 2000, Gouda 2002b, Nathanson 2000, Xu 2002, Soma 1999, Du 2003, Lincecum 2003, Chen 1999, Yao 2003]
- Leucine--tRNA ligase; Thermus thermophilus, Aquifex aeolicus, Escherichia coli, Homo sapiens, Cricetulus griseus, Haloferax volcanii, Saccharomyces cerevisiae [Yaremchuk 2000, Gouda 2002a, Li 1999, Chen 2000, Chen 2001, Tang 2002, Zhao 2003, Bullard 2000, Gouda 2002b, Nathanson 2000, Xu 2002, Soma 1999, Du 2003, Lincecum 2003, Chen 1999, Yao 2003]
- Leucyl-transfer ribonucleate synthetase; Thermus thermophilus, Aquifex aeolicus, Escherichia coli, Homo sapiens, Cricetulus griseus, Haloferax volcanii, Saccharomyces cerevisiae [Yaremchuk 2000, Gouda 2002a, Li 1999, Chen 2000, Chen 2001, Tang 2002, Zhao 2003, Bullard 2000, Gouda 2002b, Nathanson 2000, Xu 2002, Soma 1999, Du 2003, Lincecum 2003, Chen 1999, Yao 2003]
- Leucyl-transfer ribonucleic acid synthetase; Thermus thermophilus, Aquifex aeolicus, Escherichia coli, Homo sapiens, Cricetulus griseus, Haloferax volcanii, Saccharomyces cerevisiae [Yaremchuk 2000, Gouda 2002a, Li 1999, Chen 2000, Chen 2001, Tang 2002, Zhao 2003, Bullard 2000, Gouda 2002b, Nathanson 2000, Xu 2002, Soma 1999, Du 2003, Lincecum 2003, Chen 1999, Yao 2003]
- Leucyl-transfer RNA synthetase; Thermus thermophilus, Aquifex aeolicus, Escherichia coli, Homo sapiens, Cricetulus griseus, Haloferax volcanii, Saccharomyces cerevisiae [Yaremchuk 2000, Gouda 2002a, Li 1999, Chen 2000, Chen 2001, Tang 2002, Zhao 2003, Bullard 2000, Gouda 2002b, Nathanson 2000, Xu 2002, Soma 1999, Du 2003, Lincecum 2003, Chen 1999, Yao 2003]
- leucyl-tRNA ligase; Escherichia coli [Mascarenhas 2008]
- leucyl-tRNA syntethase; Homo sapiens [Giordano 2015]
- Leucyl-tRNA synthetase; Thermus thermophilus, Aquifex aeolicus, Escherichia coli, Homo sapiens, Cricetulus griseus, Haloferax volcanii, Saccharomyces cerevisiae, Pyrococcus horikoshii, Mus musculus, Methanothermobacter thermautotrophicus, Giardia intestinalis, Trypanosoma brucei, Mycobacterium tuberculosis, Mesomycoplasma mobile, Natrialba magadii, Mycoplasmopsis synoviae, Bos taurus [Yaremchuk 2000, Gouda 2002a, Li 1999, Chen 2000, Chen 2001, Tang 2002, Zhao 2003, Bullard 2000, Gouda 2002b, Nathanson 2000, Xu 2002, Soma 1999, Du 2003, Lincecum 2003, Chen 1999, Yao 2003, Xu 2004a, Ma 2006, Zhai 2007, Lue 2007, Fukunaga 2007, Vu 2007, Betha 2007, Viezeliene 2006, Hsu 2006]
- Leucyl-tRNA synthetase; further papers [Karkhanis 2006, Praetorius-Ibba 2007, Nawaz 2007, Zhu 2007, Yao 2008a, Wang 2008, Zhou 2008, Hsu 2008, Staneviciene 2008, Yao 2008b, Park 2008, Zhou 2010a, Zhou 2010b, Montanari 2010, Gudzera 2010, Hagiwara 2010, Ding 2011, Chen 2011, Fukunaga 2004a, Fukunaga 2004b, Tan 2013, Duran 2012, Han 2012, Perli 2014a, Hu 2013]
- Leucyl-tRNA synthetase; further papers [Yan 2013, Fang 2014, Li 2013, Choi 2017, Yoon 2016, Kim 2016, Perli 2014b, Sato 2018, Wang 2014, Yan 2015, Gudzera 2016, Kumar 2015, Dulic 2018, Huang 2014]
- leucyl-tRNA synthetase 1; Homo sapiens [Shin 2008]
- leucyltRNA synthetase; Saccharomyces cerevisiae [Yao 2008a]
- LeuRS; Thermus thermophilus, Aquifex aeolicus, Escherichia coli, Homo sapiens, Cricetulus griseus, Haloferax volcanii, Saccharomyces cerevisiae, Pyrococcus horikoshii, Mus musculus, Methanothermobacter thermautotrophicus, Giardia intestinalis, Trypanosoma brucei, Mycobacterium tuberculosis, Mesomycoplasma mobile, Mycoplasmopsis synoviae, Bos taurus [Yaremchuk 2000, Gouda 2002a, Li 1999, Chen 2000, Chen 2001, Tang 2002, Zhao 2003, Bullard 2000, Gouda 2002b, Nathanson 2000, Xu 2002, Soma 1999, Du 2003, Lincecum 2003, Chen 1999, Yao 2003, Xu 2004a, Zhai 2005, Lee 2004, Ma 2006, Zhai 2007, Lue 2007, Fukunaga 2007, Vu 2007, Betha 2007]
- LeuRS; further papers [Viezeliene 2006, Hsu 2006, Karkhanis 2006, Praetorius-Ibba 2007, Nawaz 2007, Zhu 2007, Mascarenhas 2008, Yao 2008a, Hsu 2008, Zhou 2010a, Zhou 2010b, Hagiwara 2010, Ding 2011, Chen 2011, Fukunaga 2004a, Fukunaga 2004b, Tan 2013, Perli 2014a, Hu 2013, Yan 2013, Li 2013, Wang 2014, Yan 2015, Gudzera 2016, Kumar 2015]
- LeuRS; further papers [Huang 2014]
- LeuRS1 (isoform, exhibits much higher aminoacylation and editing activity than isoform LeuRS2); Natrialba magadii [Fang 2014]
- LeuRS2 (isoform, exhibits much less aminoacylation and editing activity than isoform LeuRS1); Natrialba magadii [Fang 2014]
- LeuRSTT; Thermus thermophilus [Yaremchuk 2000, Lincecum 2003, Gudzera 2010]

References:
[Kunugi 1986] Kunugi, S.; Uehara-Kunugi, Y.; v.d.Haar, F.; Schischkoff, J.; Freist, W.; Englisch, U.; Cramer, F. Biochemical comparison of the Neurospora crassa wild type and the temperature-sensitive and leucine-auxotroph mutant leu-5 (1986), Eur. J. Biochem., 158, 43-49.
[Airas 1986b] Airas, R.K.; Schischkoff, J.; Cramer, F. Biochemical comparison of the Neurospora crassa wild-type and the temperature-sensitive leucine-auxotroph mutant leu-5 (1986), Eur. J. Biochem., 158, 51-56.
[Yaremchuk 2000] Yaremchuk, A.; Cusack, S.; Gudzera, O.; Grotli, M.; Tukalo, M. Crystallization and preliminary crystallographic analysis of Thermus thermophilus leucyl-tRNA synthetase and its complexes with leucine and a non-hydrolysable leucyl-adenylate analogue (2000), Acta Crystallogr. Sect. D, 56, 667-669.
[Gouda 2002a] Gouda, M.; Yokogawa, T.; Nishikawa, K. The beta-subunit of Aquifex aeolicus leucyltRNA synthetase is responsible for cognate tRNA recognition (2002), Biochem. Biophys. Res. Commun., 297, 950-955.
[Li 1999] Li, T.; Guo, N.; Xia, X.; Wang, E.D.; Wang, Y.L. The peptide bond between E292-A293 of Escherichia coli leucyl-tRNA synthetase is essential for its activity (1999), Biochemistry, 38, 13063-13069.
[Chen 2000] Chen, J.F.; Guo, N.N.; Li, T.; Wang, E.D.; Wang, Y.L. CP1 domain in Escherichia coli leucyl-tRNA synthetase is crucial for its editing function (2000), Biochemistry, 39, 6726-6731.
[Chen 2001] Chen, J.F.; Li, T.; Wang, E.D.; Wang, Y.L. Effect of alanine-293 replacement on the activity, ATP binding, and editing of Escherichia coli leucyl-tRNA synthetase (2001), Biochemistry, 40, 1144-1149.
[Tang 2002] Tang, Y.; Tirrell, D.A. Attenuation of the editing activity of the Escherichia coli leucyl-tRNA synthetase allows incorporation of novel amino acids into proteins in vivo (2002), Biochemistry, 41, 10635-10645.
[Zhao 2003] Zhao, M.W.; Hao, R.; Chen, J.F.; Martin, F.; Eriani, G.; Wang, E.D. Enzymes assembled from Aquifex aeolicus and Escherichia coli leucyl-tRNA synthetases (2003), Biochemistry, 42, 7694-7700.
[Bullard 2000] Bullard, J.M.; Cai, Y.C.; Spremulli, L.L. Expression and characterization of the human mitochondrial leucyl-tRNA synthetase (2000), Biochim. Biophys. Acta, 1490, 245-258.
[Gouda 2002b] Gouda, M.; Yokogawa, T.; Asahara, H.; Nishikawa, K. Leucyl-tRNA synthetase from the extreme thermophile Aquifex aeolicus has a heterodimeric quaternary structure (2002), FEBS Lett., 518, 139-143.
[Nathanson 2000] Nathanson, L.; Deutscher, M.P. Active aminoacyl-tRNA synthetases are present in nuclei as a high molecular weight multienzyme complex (2000), J. Biol. Chem., 275, 31559-31562.
[Xu 2002] Xu, M.G.; Chen, J.F.; Martin, F.; Zhao, M.W.; Eriani, G.; Wang, E.D. Leucyl-tRNA synthetase consisting of two subunits from hyperthermophilic bacteria Aquifex aeolicus (2002), J. Biol. Chem., 277, 41590-41596.
[Soma 1999] Soma, A.; Uchiyama, K.; Sakamoto, T.; Maeda, M.; Himeno, H. Unique recognition style of tRNA(Leu) by Haloferax volcanii leucyl-tRNA synthetase (1999), J. Mol. Biol., 293, 1029-1038.
[Du 2003] Du, X.; Wang, E.D. E292 is important for the aminoacylation activity of Escherichia coli leucyl-tRNA synthetase (2003), J. Protein Chem., 22, 71-76.
[Lincecum 2003] Lincecum, T.L., Jr.; Tukalo, M.; Yaremchuk, A.; Mursinna, R.S.; Williams, A.M.; Sproat, B.S.; Van Den Eynde, W.; Link, A.; Van Calenbergh, S.; Grotli, M.; Martinis, S.A.; Cusack, S. Structural and mechanistic basis of pre- and posttransfer editing by leucyl-tRNA synthetase (2003), Mol. Cell, 11, 951-963.
[Chen 1999] Chen, J.; Li, Y.; Wang, E.; Wang, Y. High-level expression and single-step purification of leucyl-tRNA synthetase from Escherichia coli (1999), Protein Expr. Purif., 15, 115-120.
[Yao 2003] Yao, Y.N.; Wang, L.; Wu, X.F.; Wang, E.D. Human mitochondrial leucyl-tRNA synthetase with high activity produced from Escherichia coli (2003), Protein Expr. Purif., 30, 112-116.
[Xu 2004a] Xu, M.G.; Li, J.; Du, X.; Wang, E.D. Groups on the side chain of T252 in Escherichia coli leucyl-tRNA synthetase are important for discrimination of amino acids and cell viability (2004), Biochem. Biophys. Res. Commun., 318, 11-16.
[Liu 2006] Liu, Y.; Liao, J.; Zhu, B.; Wang, E.; Ding, J. Crystal structures of the editing domain of E. coli leucyl-tRNA synthetase and its complexes with methionine and isoleucine reveal a lock-and-key mechanism for amino acid discrimination (2006), Biochem. J., 394, 399-407.
[Zhai 2005] Zhai, Y.; Martinis, S.A. Two conserved threonines collaborate in the Escherichia coli leucyl-tRNA synthetase amino acid editing mechanism (2005), Biochemistry, 44, 15437-15443.
[Lue 2005] Lue, S.W.; Kelley, S.O. An aminoacyl-tRNA synthetase with a defunct editing site (2005), Biochemistry, 44, 3010-3016.
[Zhao 2005] Zhao, M.W.; Zhu, B.; Hao, R.; Xu, M.G.; Eriani, G.; Wang, E.D. Leucyl-tRNA synthetase from the ancestral bacterium Aquifex aeolicus contains relics of synthetase evolution (2005), EMBO J., 24, 1430-1439.
[Ling 2005] Ling, C.; Yao, Y.N.; Zheng, Y.G.; Wei, H.; Wang, L.; Wu, X.F.; Wang, E.D. The C-terminal appended domain of human cytosolic leucyl-tRNA synthetase is indispensable in its interaction with arginyl-tRNA synthetase in the multi-tRNA synthetase complex (2005), J. Biol. Chem., 280, 34755-34763.
[Fukunaga 2005] Fukunaga, R.; Yokoyama, S. Crystal structure of leucyl-tRNA synthetase from the archaeon Pyrococcus horikoshii reveals a novel editing domain orientation (2005), J. Mol. Biol., 346, 57-71.
[Zheng 2004] Zheng, Y.G.; Wei, H.; Ling, C.; Martin, F.; Eriani, G.; Wang, E.D. Two distinct domains of the beta subunit of Aquifex aeolicus leucyl-tRNA synthetase are involved in tRNA binding as revealed by a three-hybrid selection (2004), Nucleic Acids Res., 32, 3294-3303.
[Ling 2004] Ling, C.; Zheng, Y.G.; Wang, E.D. High-level expression and single-step purification of leucyl-tRNA synthetase from Aquifex aeolicus (2004), Protein Expr. Purif., 36, 146-149.
[Olieric 2006] Olieric, N.; Bey, G.; Nierengarten, H.; Wang, E.D.; Moras, D.; Eriani, G.; Cavarelli, J. Expression, purification, and characterization of a new heterotetramer structure of leucyl-tRNA synthetase from Aquifex aeolicus in Escherichia coli (2006), Protein Expr. Purif., 47, 1-9.
[Lee 2004] Lee, K.W.; Briggs, J.M. Molecular modeling study of the editing active site of Escherichia coli leucyl-tRNA synthetase: two amino acid binding sites in the editing domain (2004), Proteins, 54, 693-704.
[Ma 2006] Ma, J.J.; Zhao, M.W.; Wang, E.D. Split leucine-specific domain of leucyl-tRNA synthetase from the hyperthermophilic bacterium Aquifex aeolicus (2006), Biochemistry, 45, 14809-14816.
[Zhai 2007] Zhai, Y.; Nawaz, M.H.; Lee, K.W.; Kirkbride, E.; Briggs, J.M.; Martinis, S.A. Modulation of substrate specificity within the amino acid editing site of leucyl-tRNA synthetase (2007), Biochemistry, 46, 3331-3337.
[Lue 2007] Lue, S.W.; Kelley, S.O. A single residue in leucyl-tRNA synthetase affecting amino acid specificity and tRNA aminoacylation (2007), Biochemistry, 46, 4466-4472.
[Fukunaga 2007] Fukunaga, R.; Yokoyama, S. The C-terminal domain of the archaeal leucyl-tRNA synthetase prevents misediting of isoleucyl-tRNA(Ile) (2007), Biochemistry, 46, 4985-4996.
[Vu 2007] Vu, M.T.; Martinis, S.A. A unique insert of leucyl-tRNA synthetase is required for aminoacylation and not amino acid editing (2007), Biochemistry, 46, 5170-5176.
[Betha 2007] Betha, A.K.; Williams, A.M.; Martinis, S.A. Isolated CP1 domain of Escherichia coli leucyl-tRNA synthetase is dependent on flanking hinge motifs for amino acid editing activity (2007), Biochemistry, 46, 6258-6267.
[Viezeliene 2006] Viezeliene, D.; Rodovicius, H.; Ivanov, L. Effect of aluminum ions on the activities of tRNALeu and leucyl-tRNA synthetase in mouse liver in vivo and in vitro (2006), Biologija (Vilnius), 4, 28-30.
[Hsu 2006] Hsu, J.L.; Rho, S.B.; Vannella, K.M.; Martinis, S.A. Functional divergence of a unique C-terminal domain of leucyl-tRNA synthetase to accommodate its splicing and aminoacylation roles (2006), J. Biol. Chem., 281, 23075-23082.
[Karkhanis 2006] Karkhanis, V.A.; Boniecki, M.T.; Poruri, K.; Martinis, S.A. A viable amino acid editing activity in the leucyl-tRNA synthetase CP1-splicing domain is not required in the yeast mitochondria (2006), J. Biol. Chem., 281, 33217-33225.
[Praetorius-Ibba 2007] Praetorius-Ibba, M.; Hausmann, C.D.; Paras, M.; Rogers, T.E.; Ibba, M. Functional association between three archaeal aminoacyl-tRNA synthetases (2007), J. Biol. Chem., 282, 3680-3687.
[Nawaz 2007] Nawaz, M.H.; Pang, Y.L.; Martinis, S.A. Molecular and functional dissection of a putative RNA-binding region in yeast mitochondrial leucyl-tRNA synthetase (2007), J. Mol. Biol., 367, 384-394.
[Zhu 2007] Zhu, B.; Zhao, M.W.; Eriani, G.; Wang, E.D. A present-day aminoacyl-tRNA synthetase with ancestral editing properties (2007), RNA, 13, 15-21.
[Mascarenhas 2008] Mascarenhas, A.P.; Martinis, S.A. Functional segregation of a predicted hinge site within the beta-strand linkers of Escherichia coli leucyl-tRNA synthetase (2008), Biochemistry, 47, 4808-4816.
[Shin 2008] Shin, S.H.; Kim, H.S.; Jung, S.H.; Xu, H.D.; Jeong, Y.B.; Chung, Y.J. Implication of leucyl-tRNA synthetase 1 (LARS1) over-expression in growth and migration of lung cancer cells detected by siRNA targeted knock-down analysis (2008), Exp. Mol. Med., 40, 229-236.
[Yao 2008a] Yao, P.; Zhou, X.L.; He, R.; Xue, M.Q.; Zheng, Y.G.; Wang, Y.F.; Wang, E.D. Unique residues crucial for optimal editing in yeast cytoplasmic Leucyl-tRNA synthetase are revealed by using a novel knockout yeast strain (2008), J. Biol. Chem., 283, 22591-22600.
[Wang 2008] Wang, X.; Fonseca, B.D.; Tang, H.; Liu, R.; Elia, A.; Clemens, M.J.; Bommer, U.A.; Proud, C.G. Re-evaluating the roles of proposed modulators of mammalian target of rapamycin complex 1 (mTORC1) signaling (2008), J. Biol. Chem., 283, 30482-30492.
[Zhou 2008] Zhou, X.L.; Zhu, B.; Wang, E.D. The CP2 domain of leucyl-tRNA synthetase is crucial for amino acid activation and post-transfer editing (2008), J. Biol. Chem., 283, 36608-36616.
[Hsu 2008] Hsu, J.L.; Martinis, S.A. A flexible peptide tether controls accessibility of a unique C-terminal RNA-binding domain in Leucyl-tRNA synthetases (2008), J. Mol. Biol., 376, 482-491.
[Staneviciene 2008] Staneviciene, I.; Sadauskiene, I.; Lesauskaite, V.; Ivanoviene, L.; Kasauskas, A.; Ivanov, L. Subacute effects of cadmium and zinc ions on protein synthesis and cell death in mouse liver (2008), Medicina (Kaunas), 44, 131-138.
[Yao 2008b] Yao, P.; Zhu, B.; Jaeger, S.; Eriani, G.; Wang, E.D. Recognition of tRNALeu by Aquifex aeolicus leucyl-tRNA synthetase during the aminoacylation and editing steps (2008), Nucleic Acids Res., 36, 2728-2738.
[Park 2008] Park, H.; Davidson, E.; King, M.P. Overexpressed mitochondrial leucyl-tRNA synthetase suppresses the A3243G mutation in the mitochondrial tRNA(Leu(UUR)) gene (2008), RNA, 14, 2407-2416.
[Zhou 2009b] Zhou, X.L.; Yao, P.; Ruan, L.L.; Zhu, B.; Luo, J.; Qu, L.H.; Wang, E.D. A unique insertion in the CP1 domain of Giardia lamblia leucyl-tRNA synthetase (2009), Biochemistry, 48, 1340-1347.
[Zhu 2009] Zhu, B.; Yao, P.; Tan, M.; Eriani, G.; Wang, E. tRNA-independent pretransfer editing by class I leucyl-tRNA synthetase (2009), J. Biol. Chem., 284, 3418-3424.
[Li 2010] Li, R.; Guan, M.X. Human mitochondrial leucyl-tRNA synthetase corrects mitochondrial dysfunctions due to the tRNALeu(UUR) A3243G mutation, associated with mitochondrial encephalomyopathy, lactic acidosis, and stroke-like symptoms and diabetes (2010), Mol. Cell. Biol., 30, 2147-2154.
[Zhou 2010a] Zhou, X.L.; Wang, M.; Tan, M.; Huang, Q.; Eriani, G.; Wang, E.D. Functional characterization of leucine-specific domain 1 from eukaryal and archaeal leucyl-tRNA synthetases (2010), Biochem. J., 429, 505-513.
[Zhou 2010b] Zhou, X.L.; Tan, M.; Wang, M.; Chen, X.; Wang, E.D. Post-transfer editing by a eukaryotic leucyl-tRNA synthetase resistant to the broad-spectrum drug AN2690 (2010), Biochem. J., 430, 325-333.
[Montanari 2010] Montanari, A.; De Luca, C.; Frontali, L.; Francisci, S. Aminoacyl-tRNA synthetases are multivalent suppressors of defects due to human equivalent mutations in yeast mt tRNA genes (2010), Biochim. Biophys. Acta, 1803, 1050-1057.
[Gudzera 2010] Gudzera, O.; Yaremchuk, A.; Tukalo, M. Functional role of C-terminal domain of Thermus thermophilus leucyl-tRNA synthetase (2010), Biopolym. Cell, 26, 478-485.
[Hagiwara 2010] Hagiwara, Y.; Field, M.J.; Nureki, O.; Tateno, M. Editing mechanism of aminoacyl-tRNA synthetases operates by a hybrid ribozyme/protein catalyst (2010), J. Am. Chem. Soc., 132, 2751-2758.
[Ding 2011] Ding, D.; Meng, Q.; Gao, G.; Zhao, Y.; Wang, Q.; Nare, B.; Jacobs, R.; Rock, F.; Alley, M.R.; Plattner, J.J.; Chen, G.; Li, D.; Zhou, H. Design, synthesis, and structure-activity relationship of Trypanosoma brucei leucyl-tRNA synthetase inhibitors as antitrypanosomal agents (2011), J. Med. Chem., 54, 1276-1287.
[Chen 2011] Chen, X.; Ma, J.J.; Tan, M.; Yao, P.; Hu, Q.H.; Eriani, G.; Wang, E.D. Modular pathways for editing non-cognate amino acids by human cytoplasmic leucyl-tRNA synthetase (2011), Nucleic Acids Res., 39, 235-247.
[Fukunaga 2004a] Fukunaga, R.; Yokoyama, S. Crystallization and preliminary X-ray crystallographic study of leucyl-tRNA synthetase from the archaeon Pyrococcus horikoshii (2004), Acta Crystallogr. Sect. D, 60, 1916-1918.
[Fukunaga 2004b] Fukunaga, R.; Ishitani, R.; Nureki, O.; Yokoyama, S. Crystallization of leucyl-tRNA synthetase complexed with tRNALeu from the archaeon Pyrococcus horikoshii (2004), Acta Crystallogr. Sect. F, 61, 30-32.
[Tan 2013] Tan, M.; Zhu, B.; Liu, R.J.; Chen, X.; Zhou, X.L.; Wang, E.D. Interdomain communication modulates the tRNA-dependent pre-transfer editing of leucyl-tRNA synthetase (2013), Biochem. J., 449, 123-131.
[Duran 2012] Duran, R.V.; Hall, M.N. Leucyl-tRNA synthetase: double duty in amino acid sensing (2012), Cell Res., 22, 1207-1209.
[Han 2012] Han, J.M.; Jeong, S.J.; Park, M.C.; Kim, G.; Kwon, N.H.; Kim, H.K.; Ha, S.H.; Ryu, S.H.; Kim, S. Leucyl-tRNA synthetase is an intracellular leucine sensor for the mTORC1-signaling pathway (2012), Cell, 149, 410-424.
[Perli 2014a] Perli, E.; Giordano, C.; Pisano, A.; Montanari, A.; Campese, A.F.; Reyes, A.; Ghezzi, D.; Nasca, A.; Tuppen, H.A.; Orlandi, M.; Di Micco, P.; Poser, E.; Taylor, R.W.; Colotti, G.; Francisci, S.; Morea, V.; Frontali, L.; Zeviani, M.; dAmati, G. The isolated carboxy-terminal domain of human mitochondrial leucyl-tRNA synthetase rescues the pathological phenotype of mitochondrial tRNA mutations in human cells (2014), EMBO Mol. Med., 6, 169-182.
[Hu 2013] Hu, Q.H.; Huang, Q.; Wang, E.D. Crucial role of the C-terminal domain of Mycobacterium tuberculosis leucyl-tRNA synthetase in aminoacylation and editing (2013), Nucleic Acids Res., 41, 1859-1872.
[Yan 2013] Yan, W.; Tan, M.; Eriani, G.; Wang, E.D. Leucine-specific domain modulates the aminoacylation and proofreading functional cycle of bacterial leucyl-tRNA synthetase (2013), Nucleic Acids Res., 41, 4988-4998.
[Fang 2014] Fang, Z.P.; Wang, M.; Ruan, Z.R.; Tan, M.; Liu, R.J.; Zhou, M.; Zhou, X.L.; Wang, E.D. Coexistence of bacterial leucyl-tRNA synthetases with archaeal tRNA binding domains that distinguish tRNALeu in the archaeal mode (2014), Nucleic Acids Res., 42, 5109-5124.
[Li 2013] Li, L.; Palencia, A.; Lukk, T.; Li, Z.; Luthey-Schulten, Z.A.; Cusack, S.; Martinis, S.A.; Boniecki, M.T. Leucyl-tRNA synthetase editing domain functions as a molecular rheostat to control codon ambiguity in Mycoplasma pathogens (2013), Proc. Natl. Acad. Sci. USA, 110, 3817-3822.
[Choi 2017] Choi, H.; Son, J.B.; Kang, J.; Kwon, J.; Kim, J.H.; Jung, M.; Kim, S.K.; Kim, S.; Mun, J.Y. Leucine-induced localization of Leucyl-tRNA synthetase in lysosome membrane (2017), Biochem. Biophys. Res. Commun., 493, 1129-1135 .
[Yoon 2016] Yoon, M.S.; Son, K.; Arauz, E.; Han, J.M.; Kim, S.; Chen, J. Leucyl-tRNA synthetase activates Vps34 in amino acid-sensing mTORC1 signaling (2016), Cell Rep., 16, 1510-1517 .
[Kim 2016] Kim, C.; Jung, J.; Tung, T.T.; Park, S.B. beta-Turn mimetic-based stabilizers of protein-protein interactions for the study of the non-canonical roles of leucyl-tRNA synthetase (2016), Chem. Sci., 7, 2753-2761 .
[Perli 2014b] Perli, E.; Giordano, C.; Pisano, A.; Montanari, A.; Campese, A.F.; Reyes, A.; Ghezzi, D.; Nasca, A.; Tuppen, H.A.; Orlandi, M.; Di Micco, P.; Poser, E.; Taylor, R.W.; Colotti, G.; Francisci, S.; Morea, V.; Frontali, L.; Zeviani, M.; dAmati, G. The isolated carboxy-terminal domain of human mitochondrial leucyl-tRNA synthetase rescues the pathological phenotype of mitochondrial tRNA mutations in human cells (2014), EMBO Mol. Med., 6, 169-182 .
[Sato 2018] Sato, Y.; Sato, Y.; Suzuki, R.; Obeng, K.; Yoshizawa, F. Leucyl-tRNA synthetase is required for the myogenic differentiation of C2C12 myoblasts, but not for hypertrophy or metabolic alteration of myotubes (2018), Exp. Cell Res., 364, 184-190 .
[Giordano 2015] Giordano, C.; Morea, V.; Perli, E.; dAmati, G. The phenotypic expression of mitochondrial tRNA-mutations can be modulated by either mitochondrial leucyl-tRNA synthetase or the C-terminal domain thereof (2015), Front. Genet., 6, 113 .
[Wang 2014] Wang, L.; Lin, Y.; Bian, Y.; Liu, L.; Shao, L.; Lin, L.; Qu, B.; Zhao, F.; Gao, X.; Li, Q. Leucyl-tRNA synthetase regulates lactation and cell proliferation via mTOR signaling in dairy cow mammary epithelial cells (2014), Int. J. Mol. Sci., 15, 5952-5969 .
[Yan 2015] Yan, W.; Ye, Q.; Tan, M.; Chen, X.; Eriani, G.; Wang, E.D. Modulation of aminoacylation and editing properties of leucyl-tRNA synthetase by a conserved structural module (2015), J. Biol. Chem., 290, 12256-12267 .
[Gudzera 2016] Gudzera, O.I.; Golub, A.G.; Bdzhola, V.G.; Volynets, G.P.; Kovalenko, O.P.; Boyarshin, K.S.; Yaremchuk, A.D.; Protopopov, M.V.; Yarmoluk, S.M.; Tukalo, M.A. Identification of Mycobacterium tuberculosis leucyl-tRNA synthetase (LeuRS) inhibitors among the derivatives of 5-phenylamino-2H-[1,2,4]triazin-3-one (2016), J. Enzyme Inhib. Med. Chem., 31, 201-207 .
[Kumar 2015] Kumar, M.; Kumar, S.A.; Dimkovikj, A.; Baykal, L.N.; Banton, M.J.; Outlaw, M.M.; Polivka, K.E.; Hellmann-Whitaker, R.A. Zinc is the molecular switch that controls the catalytic cycle of bacterial leucyl-tRNA synthetase (2015), J. Inorg. Biochem., 142, 59-67 .
[Dulic 2018] Dulic, M.; Cvetesic, N.; Zivkovic, I.; Palencia, A.; Cusack, S.; Bertosa, B.; Gruic-Sovulj, I. Kinetic origin of substrate specificity in post-transfer editing by leucyl-tRNA synthetase (2018), J. Mol. Biol., 430, 1-16 .
[Huang 2014] Huang, Q.; Zhou, X.L.; Hu, Q.H.; Lei, H.Y.; Fang, Z.P.; Yao, P.; Wang, E.D. A bridge between the aminoacylation and editing domains of leucyl-tRNA synthetase is crucial for its synthetic activity (2014), RNA, 20, 1440-1450 .